NADP
Cavia, Comparative Toxicogenomics Database, MeSH D009249

Interactions in context:
- NADP binds to and affects the activity of CRYZ protein (PMID 1370456)
- NADP inhibits the reaction [Ethylmaleimide results in decreased activity of CRYZ protein] (PMID 1370456)
- NADP inhibits the reaction [Hydrogen Peroxide results in decreased activity of CRYZ protein] (PMID 1370456)
